Target: CTDSP1
Organism: Homo sapiens
Identifier: Q9GZU7
Protein name: Carboxy-terminal domain RNA polymerase II polypeptide A small phosphatase 1

Regulation collected from pathway and interaction resources:
1. GTF2F1 (General transcription factor IIF subunit 1) activates CTDSP1 [HPRD, SPIKE, Wang; PMID 12721286, 16189514]
2. AR (Androgen receptor) regulates transcription of CTDSP1 [HTRIdb; PMID 20610535]
3. hsa-miR-574-5p targets the mRNA of CTDSP1 [miRTarBase; PMID 36311195]
4. Binding partners, no direction known: CDCA3 [HINT, HPRD, HuRI, IntAct, SPIKE; PMID 27880917, 33961781, 16189514, 25416956, 31515488, 32296183]; LDB1 [HPRD, SPIKE; PMID 14743429, 16713569]; MBP [HINT, HPRD, HuRI, IntAct, SPIKE; PMID 33961781, 14743429, 25416956, 31515488, 32296183, 16713569]; SNAI1 [HINT, HPRD; PMID 19004823, 32973332]

Intercellular roles and location: intracellular
SignaLink pathways: TGF